Regulator: PRDM7 (PR/SET domain 7)
Species: Homo sapiens
Database: CollecTRI2
Regulator class: DNA-binding transcription factor
Content: signed links from curated resources and from text mining of abstracts (ExTRI2); counts in brackets are statements of an increase or a decrease

Activated targets (1):
- PARP16 (poly(ADP-ribose) polymerase family member 16): ExTRI2; PMID 33144524

Targets with no sign in the literature, given a positive sign by the database's default rules (3):
- NR1H4 (nuclear receptor subfamily 1 group H member 4): ExTRI2; PMID 19556342
- PSMB9 (proteasome 20S subunit beta 9): ExTRI2; PMID 19226188
- HLX (H2.0 like homeobox): ExTRI2; PMID 19226188
